UDP-alpha-D-glucuronate biosynthesis (from myo-inositol) (MetaCyc pathway; reactions matched in BKMS-react)

1. UTP + 1-phospho-alpha-D-glucuronate = diphosphate + UDP-alpha-D-glucuronate
   enzyme: glucuronate-1-phosphate uridylyltransferase (EC 2.7.7.44); UTP-monosaccharide-1-phosphate uridylyltransferase (EC 2.7.7.64) [Arabidopsis thaliana USP]
   note: natural substrates
   ids: KEGG R01381; MetaCyc 2.7.7.44-RXN; SABIO-RK 1582; BRENDA BR48084,BS359895
2. ATP + D-glucuronate = ADP + 1-phospho-alpha-D-glucuronate
   enzyme: glucuronokinase (EC 2.7.1.43) [Arabidopsis thaliana GLCAK1, GLCAK2]
   note: natural substrates
   ids: KEGG R01476; MetaCyc GLUCURONOKINASE-RXN; BRENDA BR47426,BS353974
3. dioxygen + myo-inositol = aldehydo-D-glucuronate + H+ + H2O
   enzyme: inositol oxygenase (EC 1.13.99.1) [Homo sapiens MIOX; Mus musculus Miox; Arabidopsis thaliana MIOX1, MIOX2, MIOX4, MIOX5]
   note: natural substrates
   ids: MetaCyc MYO-INOSITOL-OXYGENASE-RXN
4. D-glucopyranuronate = aldehydo-D-glucuronate
   enzyme: no enzyme assigned
   note: natural substrates
   ids: MetaCyc RXN-14693
Gene names in square brackets are Swiss-Prot proteins with that EC number.